nel (ZFIN:ZDB-GENE-070117-2221)
Organism: Danio rerio
Type: Gene Ontology causal activity model

Annotated activities:
- ZDB-GENE-070117-2221 acts causally upstream of or within central nervous system maturation [mutant phenotype: PMID 9007242]
- ZDB-GENE-070117-2221 acts causally upstream of or within ventricular system development [mutant phenotype: PMID 9007242]